osr1 (ZFIN:ZDB-GENE-070321-1)
Organism: Danio rerio
Type: Gene Ontology causal activity model

Annotated activities:
- osr1 acts causally upstream of or within regulation of nodal signaling pathway [mutant phenotype: PMID 25233796]
- osr1 acts causally upstream of or within pronephric proximal tubule development [mutant phenotype: PMID 24722440]
- osr1 acts causally upstream of or within mesendoderm development [mutant phenotype: PMID 18787069]
- osr1 acts causally upstream of or within pronephros development [direct assay: PMID 17011543]
- osr1 acts causally upstream of or within pectoral fin development [mutant phenotype: PMID 22129829]
- osr1 acts causally upstream of or within kidney development [direct assay: PMID 17011543]
- osr1 acts causally upstream of or within regulation of endodermal cell differentiation [mutant phenotype: PMID 25233796]
- osr1 acts causally upstream of or within intermediate mesoderm development [mutant phenotype: PMID 18787069]
- osr1 acts causally upstream of or within pronephric glomerulus morphogenesis [mutant phenotype: PMID 24722440]
- osr1 acts causally upstream of or within podocyte differentiation [mutant phenotype: PMID 24722440]